Paf1/RNA polymerase II complex
Organism: Homo sapiens
Source: HGNC, mainclass

Members (6):
- CDC73, CTR9, LEO1, PAF1, RTF1, SKIC8